Organism: Staphylococcus aureus (strain Newman)

Sub-pathway: D-glyceraldehyde 3-phosphate and acetaldehyde from 2-deoxy-alpha-D-ribose 1-phosphate
Step 1 of 2: Phosphopentomutase, gene deoB (NWMN_0083), UniProt A6QDC3, EC 5.4.2.7
  2-deoxy-alpha-D-ribose 1-phosphate = 2-deoxy-D-ribose 5-phosphate [RHEA:27658]
  alpha-D-ribose 1-phosphate = D-ribose 5-phosphate [RHEA:18793]
  Cofactors: Mn(2+)
  Location: Cytoplasm
  Evidence for the pathway: by sequence model

Pathway: 2-deoxy-D-ribose 1-phosphate degradation (carbohydrate degradation) in Staphylococcus aureus (strain Newman).
